BZZ1 (SGD:S000001156)
Organism: Saccharomyces cerevisiae S288C
Type: Gene Ontology causal activity model

Annotated activities:
- BZZ1 has enzyme activator activity [PMID 16824951]
- BZZ1 acts in actin filament organization [PMID 12391157]
- BZZ1 acts in response to salt stress [PMID 12391157]
- BZZ1 acts in actin nucleation [PMID 16824951]
- BZZ1 acts in endocytosis [PMID 16231105]
- BZZ1 has phospholipid binding [PMID 25620000]
Other statements:
- BZZ1 (located in actin cortical patch) [PMID 12391157]
- BZZ1 (located in cellular bud neck) [PMID 26928762]
- BZZ1 (located in cytoplasm) [PMID 11914276]
- BZZ1 (located in mating projection tip) [PMID 19053807]
- BZZ1 (located in plasma membrane) [PMID 16824951]